Pathway: kanamycin biosynthesis
Organism: Streptoalloteichus tenebrarius (strain ATCC 17920 / DSM 40477 / JCM 4838 / CBS 697.72 / NBRC 16177 / NCIMB 11028 / NRRL B-12390 / A12253. 1 / ISP 5477) (Streptomyces tenebrarius)

Class: Antibiotic biosynthesis

Member: nebramycin 5' synthase, gene tobZ, UniProt Q70IY1, EC 6.1.2.2
  tobramycin + carbamoyl phosphate + ATP + H2O => nebramycin 5' + AMP + phosphate + diphosphate + H(+) [RHEA:42096] PMID:22383337
  kanamycin A + carbamoyl phosphate + ATP + H2O => 6''-O-carbamoylkanamycin A + AMP + phosphate + diphosphate + H(+) [RHEA:42100] PMID:22383337
  carbamoyl phosphate + ATP + H2O => carbamoyl adenylate + phosphate + diphosphate [RHEA:36375] PMID:22383337
  tobramycin + carbamoyl adenylate => nebramycin 5' + AMP + H(+) [RHEA:36383] PMID:22383337
  carbamoyl adenylate + kanamycin A => 6''-O-carbamoylkanamycin A + AMP + H(+) [RHEA:36387] PMID:22383337
  Cofactors: Fe(2+)
  Regulation: ADP inhibits the formation of nebramycin 5'.
